One subsystem of iLB1027_lipid, a genome-scale metabolic model of Phaeodactylum tricornutum CCAP 1055/1: 439 reactions and 26 genes (part 3 of 4).

reaction | equation | compartment | EC | gene rule | PMID
Phospholipase D (18:2(9Z,12Z)/14:0) (phosphatidylethanolamine) | H2O + Phosphatidylethanolamine(18:2(9Z,12Z)/14:0) → Ethanolamine + H+ + 1-9,12-octadecadienoyl-2-tetradecanoyl-sn-glycerol-3-phosphate | cytosol | - | PHATRDRAFT_12431 or PHATRDRAFT_46400 | -
Phospholipase D (18:2(9Z,12Z)/16:0) (phosphatidylethanolamine) | H2O + Phosphatidylethanolamine(18:2(9Z,12Z)/16:0) → Ethanolamine + H+ + 1-9,12-octadecadienoyl-2-hexadecanoyl-sn-glycerol-3-phosphate | cytosol | - | PHATRDRAFT_12431 or PHATRDRAFT_46400 | -
Phospholipase D (18:2(9Z,12Z)/16:1(9Z)) (phosphatidylethanolamine) | H2O + Phosphatidylethanolamine(18:2(9Z,12Z)/16:1(9Z)) → Ethanolamine + H+ + 1-9,12-octadecadienoyl-2-9-hexadecenoyl-sn-glycerol-3-phosphate | cytosol | - | PHATRDRAFT_12431 or PHATRDRAFT_46400 | -
Phospholipase D (18:2(9Z,12Z)/18:0) (phosphatidylethanolamine) | H2O + Phosphatidylethanolamine(18:2(9Z,12Z)/18:0) → Ethanolamine + H+ + 1-9,12-octadecadienoyl-2-octadecanoyl-sn-glycerol-3-phosphate | cytosol | - | PHATRDRAFT_12431 or PHATRDRAFT_46400 | -
Phospholipase D (18:2(9Z,12Z)/18:1(9Z)) (phosphatidylethanolamine) | H2O + Phosphatidylethanolamine(18:2(9Z,12Z)/18:1(9Z)) → Ethanolamine + H+ + 1-9,12-octadecadienoyl-2-9-octadecenoyl-sn-glycerol-3-phosphate | cytosol | - | PHATRDRAFT_12431 or PHATRDRAFT_46400 | -
Phospholipase D (18:2(9Z,12Z)/18:2(9Z,12Z)) (phosphatidylethanolamine) | H2O + Phosphatidylethanolamine(18:2(9Z,12Z)/18:2(9Z,12Z)) → Ethanolamine + H+ + 1,2-dioctadec-9-12-dienoyl-sn-glycerol 3-phosphate | cytosol | - | PHATRDRAFT_12431 or PHATRDRAFT_46400 | -
Phospholipase D (18:1(9Z)/18:2(9Z,12Z)) (phosphatidylethanolamine) | H2O + Phosphatidylethanolamine(18:1(9Z)/18:2(9Z,12Z)) → Ethanolamine + H+ + 1-9-octadecenoyl-2-9,12-octadecadienoyl-sn-glycerol-3-phosphate | cytosol | - | PHATRDRAFT_12431 or PHATRDRAFT_46400 | -
Phospholipase D (18:2(9Z,12Z)/20:5(5Z,8Z,11Z,14Z,17Z)) (phosphatidylethanolamine) | H2O + Phosphatidylethanolamine(18:2(9Z,12Z)/20:5(5Z,8Z,11Z,14Z,17Z)) → Ethanolamine + H+ + 1-9,12-octadecadienoyl-2-5,8,11,14,17-eicosapentaenoyl-sn-glycerol-3-phosphate | cytosol | - | PHATRDRAFT_12431 or PHATRDRAFT_46400 | -
Phospholipase D (18:2(9Z,12Z)/18:3(9Z,12Z,15Z)) (phosphatidylethanolamine) | H2O + Phosphatidylethanolamine(18:2(9Z,12Z)/18:3(9Z,12Z,15Z)) → Ethanolamine + H+ + 1-9,12-octadecadienoyl-2-9,12,15-octadecatrienoyl-sn-glycerol-3-phosphate | cytosol | - | PHATRDRAFT_12431 or PHATRDRAFT_46400 | -
Phospholipase D (18:1(9Z)/18:3(9Z,12Z,15Z)) (phosphatidylethanolamine) | H2O + Phosphatidylethanolamine(18:1(9Z)/18:3(9Z,12Z,15Z)) → Ethanolamine + H+ + 1-9-octadecenoyl-2-9,12,15-octadecatrienoyl-sn-glycerol-3-phosphate | cytosol | - | PHATRDRAFT_12431 or PHATRDRAFT_46400 | -
Phospholipase D (20:5(5Z,8Z,11Z,14Z,17Z)/18:3(9Z,12Z,15Z)) (phosphatidylethanolamine) | H2O + Phosphatidylethanolamine(20:5(5Z,8Z,11Z,14Z,17Z)/18:3(9Z,12Z,15Z)) → Ethanolamine + H+ + 1-5,8,11,14,17-eicosapentaenoyl-2-9,12,15-octadecatrienoyl-sn-glycerol-3-phosphate | cytosol | - | PHATRDRAFT_12431 or PHATRDRAFT_46400 | -
Phospholipase D (18:2(9Z,12Z)/22:6(4Z,7Z,10Z,13Z,16Z,19Z)) (phosphatidylethanolamine) | H2O + Phosphatidylethanolamine(18:2(9Z,12Z)/22:6(4Z,7Z,10Z,13Z,16Z,19Z)) → Ethanolamine + H+ + 1-9,12-octadecadienoyl-2-4,7,10,13,16,19-docosahexaenoyl-sn-glycerol-3-phosphate | cytosol | - | PHATRDRAFT_12431 or PHATRDRAFT_46400 | -
Phospholipase D (20:5(5Z,8Z,11Z,14Z,17Z)/18:2(9Z,12Z)) (phosphatidylethanolamine) | H2O + Phosphatidylethanolamine(20:5(5Z,8Z,11Z,14Z,17Z)/18:2(9Z,12Z)) → Ethanolamine + H+ + 1-5,8,11,14,17-eicosapentaenoyl-2-9,12-octadecadienoyl-sn-glycerol-3-phosphate | cytosol | - | PHATRDRAFT_12431 or PHATRDRAFT_46400 | -
Phospholipase D (22:6(4Z,7Z,10Z,13Z,16Z,19Z)/18:2(9Z,12Z)) (phosphatidylethanolamine) | H2O + Phosphatidylethanolamine(22:6(4Z,7Z,10Z,13Z,16Z,19Z)/18:2(9Z,12Z)) → Ethanolamine + H+ + 1-4,7,10,13,16,19-docosahexaenoyl-2-9,12-octadecadienoyl-sn-glycerol-3-phosphate | cytosol | - | PHATRDRAFT_12431 or PHATRDRAFT_46400 | -
Phospholipase D (14:0/18:3(6Z,9Z,12Z)) (phosphatidylethanolamine) | H2O + Phosphatidylethanolamine(14:0/18:3(6Z,9Z,12Z)) → Ethanolamine + H+ + 1-tetradecanoyl-2-6,9,12-octadecatrienoyl-sn-glycerol-3-phosphate | cytosol | - | PHATRDRAFT_12431 or PHATRDRAFT_46400 | -
Phospholipase D (22:6(4Z,7Z,10Z,13Z,16Z,19Z)/18:3(9Z,12Z,15Z)) (phosphatidylethanolamine) | H2O + Phosphatidylethanolamine(22:6(4Z,7Z,10Z,13Z,16Z,19Z)/18:3(9Z,12Z,15Z)) → Ethanolamine + H+ + 1-4,7,10,13,16,19-docosahexaenoyl-2-9,12,15-octadecatrienoyl-sn-glycerol-3-phosphate | cytosol | - | PHATRDRAFT_12431 or PHATRDRAFT_46400 | -
Phospholipase D (14:0/20:4(5Z,8Z,11Z,14Z)) (phosphatidylethanolamine) | H2O + Phosphatidylethanolamine(14:0/20:4(5Z,8Z,11Z,14Z)) → Ethanolamine + H+ + 1-tetradecanoyl-2-5,8,11,14-eicosatetraenoyl-sn-glycerol-3-phosphate | cytosol | - | PHATRDRAFT_12431 or PHATRDRAFT_46400 | -
Phospholipase D (16:0/20:4(5Z,8Z,11Z,14Z)) (phosphatidylethanolamine) | H2O + Phosphatidylethanolamine(16:0/20:4(5Z,8Z,11Z,14Z)) → Ethanolamine + H+ + 1-hexadecanoyl-2-5,8,11,14-eicosatetraenoyl-sn-glycerol-3-phosphate | cytosol | - | PHATRDRAFT_12431 or PHATRDRAFT_46400 | -
Phospholipase D (16:1(9Z)/20:4(5Z,8Z,11Z,14Z)) (phosphatidylethanolamine) | H2O + Phosphatidylethanolamine(16:1(9Z)/20:4(5Z,8Z,11Z,14Z)) → Ethanolamine + H+ + 1-9-hexadecenoyl-2-5,8,11,14-eicosatetraenoyl-sn-glycerol-3-phosphate | cytosol | - | PHATRDRAFT_12431 or PHATRDRAFT_46400 | -
Phospholipase D (16:0/18:3(6Z,9Z,12Z)) (phosphatidylethanolamine) | H2O + Phosphatidylethanolamine(16:0/18:3(6Z,9Z,12Z)) → Ethanolamine + H+ + 1-hexadecanoyl-2-6,9,12-octadecatrienoyl-sn-glycerol-3-phosphate | cytosol | - | PHATRDRAFT_12431 or PHATRDRAFT_46400 | -
Phospholipase D (16:1(9Z)/18:3(6Z,9Z,12Z)) (phosphatidylethanolamine) | H2O + Phosphatidylethanolamine(16:1(9Z)/18:3(6Z,9Z,12Z)) → Ethanolamine + H+ + 1-9-hexadecenoyl-2-6,9,12-octadecatrienoyl-sn-glycerol-3-phosphate | cytosol | - | PHATRDRAFT_12431 or PHATRDRAFT_46400 | -
Phospholipase D (18:0/18:3(6Z,9Z,12Z)) (phosphatidylethanolamine) | H2O + Phosphatidylethanolamine(18:0/18:3(6Z,9Z,12Z)) → Ethanolamine + H+ + 1-octadecanoyl-2-6,9,12-octadecatrienoyl-sn-glycerol-3-phosphate | cytosol | - | PHATRDRAFT_12431 or PHATRDRAFT_46400 | -
Phospholipase D (18:0/20:4(5Z,8Z,11Z,14Z)) (phosphatidylethanolamine) | H2O + Phosphatidylethanolamine(18:0/20:4(5Z,8Z,11Z,14Z)) → Ethanolamine + H+ + 1-octadecanoyl-2-5,8,11,14-eicosatetraenoyl-sn-glycerol-3-phosphate | cytosol | - | PHATRDRAFT_12431 or PHATRDRAFT_46400 | -
Phospholipase D (18:2(9Z,12Z)/20:4(5Z,8Z,11Z,14Z)) (phosphatidylethanolamine) | H2O + Phosphatidylethanolamine(18:2(9Z,12Z)/20:4(5Z,8Z,11Z,14Z)) → Ethanolamine + H+ + 1-9,12-octadecadienoyl-2-5,8,11,14-eicosatetraenoyl-sn-glycerol-3-phosphate | cytosol | - | PHATRDRAFT_12431 or PHATRDRAFT_46400 | -
Phospholipase D (18:1(9Z)/20:4(5Z,8Z,11Z,14Z)) (phosphatidylethanolamine) | H2O + Phosphatidylethanolamine(18:1(9Z)/20:4(5Z,8Z,11Z,14Z)) → Ethanolamine + H+ + 1-9-octadecenoyl-2-5,8,11,14-eicosatetraenoyl-sn-glycerol-3-phosphate | cytosol | - | PHATRDRAFT_12431 or PHATRDRAFT_46400 | -
Phospholipase D (20:5(5Z,8Z,11Z,14Z,17Z)/20:4(5Z,8Z,11Z,14Z)) (phosphatidylethanolamine) | H2O + Phosphatidylethanolamine(20:5(5Z,8Z,11Z,14Z,17Z)/20:4(5Z,8Z,11Z,14Z)) → Ethanolamine + H+ + 1-5,8,11,14,17-eicosapentaenoyl-2-5,8,11,14-eicosatetraenoyl-sn-glycerol-3-phosphate | cytosol | - | PHATRDRAFT_12431 or PHATRDRAFT_46400 | -
Phospholipase D (22:6(4Z,7Z,10Z,13Z,16Z,19Z)/20:4(5Z,8Z,11Z,14Z)) (phosphatidylethanolamine) | H2O + Phosphatidylethanolamine(22:6(4Z,7Z,10Z,13Z,16Z,19Z)/20:4(5Z,8Z,11Z,14Z)) → Ethanolamine + H+ + 1-4,7,10,13,16,19-docosahexaenoyl-2-5,8,11,14-eicosatetraenoyl-sn-glycerol-3-phosphate | cytosol | - | PHATRDRAFT_12431 or PHATRDRAFT_46400 | -
Phospholipase D (18:2(9Z,12Z)/18:3(6Z,9Z,12Z)) (phosphatidylethanolamine) | H2O + Phosphatidylethanolamine(18:2(9Z,12Z)/18:3(6Z,9Z,12Z)) → Ethanolamine + H+ + 1-9,12-octadecadienoyl-2-6,9,12-octadecatrienoyl-sn-glycerol-3-phosphate | cytosol | - | PHATRDRAFT_12431 or PHATRDRAFT_46400 | -
Phospholipase D (18:1(9Z)/18:3(6Z,9Z,12Z)) (phosphatidylethanolamine) | H2O + Phosphatidylethanolamine(18:1(9Z)/18:3(6Z,9Z,12Z)) → Ethanolamine + H+ + 1-9-octadecenoyl-2-6,9,12-octadecatrienoyl-sn-glycerol-3-phosphate | cytosol | - | PHATRDRAFT_12431 or PHATRDRAFT_46400 | -
Phospholipase D (20:5(5Z,8Z,11Z,14Z,17Z)/18:3(6Z,9Z,12Z)) (phosphatidylethanolamine) | H2O + Phosphatidylethanolamine(20:5(5Z,8Z,11Z,14Z,17Z)/18:3(6Z,9Z,12Z)) → Ethanolamine + H+ + 1-5,8,11,14,17-eicosapentaenoyl-2-6,9,12-octadecatrienoyl-sn-glycerol-3-phosphate | cytosol | - | PHATRDRAFT_12431 or PHATRDRAFT_46400 | -
Phospholipase D (22:6(4Z,7Z,10Z,13Z,16Z,19Z)/18:3(6Z,9Z,12Z)) (phosphatidylethanolamine) | H2O + Phosphatidylethanolamine(22:6(4Z,7Z,10Z,13Z,16Z,19Z)/18:3(6Z,9Z,12Z)) → Ethanolamine + H+ + 1-4,7,10,13,16,19-docosahexaenoyl-2-6,9,12-octadecatrienoyl-sn-glycerol-3-phosphate | cytosol | - | PHATRDRAFT_12431 or PHATRDRAFT_46400 | -
Phospholipase D (14:0/18:3(9Z,12Z,15Z)) (phosphatidylethanolamine) | H2O + Phosphatidylethanolamine(14:0/18:3(9Z,12Z,15Z)) → Ethanolamine + H+ + 1-tetradecanoyl-2-9,12,15-octadecatrienoyl-sn-glycerol-3-phosphate | cytosol | - | PHATRDRAFT_12431 or PHATRDRAFT_46400 | -
Phospholipase D (16:0/18:3(9Z,12Z,15Z)) (phosphatidylethanolamine) | H2O + Phosphatidylethanolamine(16:0/18:3(9Z,12Z,15Z)) → Ethanolamine + H+ + 1-hexadecanoyl-2-9,12,15-octadecatrienoyl-sn-glycerol-3-phosphate | cytosol | - | PHATRDRAFT_12431 or PHATRDRAFT_46400 | -
Phospholipase A2 (14:0/14:0) (phosphatidylcholine) | H2O + Phosphatidylcholine(14:0/14:0) → 1-14:0-2-lysophosphatidylcholine + H+ + Tetradecanoate (n-C14:0) | cytosol | - | PHATRDRAFT_45518 or PHATRDRAFT_46570 or PHATRDRAFT_49142 or PHATRDRAFT_54974 | -
Phospholipase A2 (14:0/16:0) (phosphatidylcholine) | H2O + Phosphatidylcholine(14:0/16:0) → 1-14:0-2-lysophosphatidylcholine + H+ + Hexadecanoate (n-C16:0) | cytosol | - | PHATRDRAFT_45518 or PHATRDRAFT_46570 or PHATRDRAFT_49142 or PHATRDRAFT_54974 | -
Phospholipase D (16:1(9Z)/18:3(9Z,12Z,15Z)) (phosphatidylethanolamine) | H2O + Phosphatidylethanolamine(16:1(9Z)/18:3(9Z,12Z,15Z)) → Ethanolamine + H+ + 1-9-hexadecenoyl-2-9,12,15-octadecatrienoyl-sn-glycerol-3-phosphate | cytosol | - | PHATRDRAFT_12431 or PHATRDRAFT_46400 | -
Phospholipase A2 (14:0/16:1(9Z)) (phosphatidylcholine) | H2O + Phosphatidylcholine(14:0/16:1(9Z)) → 1-14:0-2-lysophosphatidylcholine + H+ + Hexadecenoate (n-C16:1) | cytosol | - | PHATRDRAFT_45518 or PHATRDRAFT_46570 or PHATRDRAFT_49142 or PHATRDRAFT_54974 | -
Phospholipase D (18:0/18:3(9Z,12Z,15Z)) (phosphatidylethanolamine) | H2O + Phosphatidylethanolamine(18:0/18:3(9Z,12Z,15Z)) → Ethanolamine + H+ + 1-octadecanoyl-2-9,12,15-octadecatrienoyl-sn-glycerol-3-phosphate | cytosol | - | PHATRDRAFT_12431 or PHATRDRAFT_46400 | -
Phospholipase A2 (14:0/18:0) (phosphatidylcholine) | H2O + Phosphatidylcholine(14:0/18:0) → 1-14:0-2-lysophosphatidylcholine + H+ + Octadecanoate (n-C18:0) | cytosol | - | PHATRDRAFT_45518 or PHATRDRAFT_46570 or PHATRDRAFT_49142 or PHATRDRAFT_54974 | -
Phospholipase A2 (14:0/18:1(9Z)) (phosphatidylcholine) | H2O + Phosphatidylcholine(14:0/18:1(9Z)) → 1-14:0-2-lysophosphatidylcholine + H+ + Octadecenoate (n-C18:1) | cytosol | - | PHATRDRAFT_45518 or PHATRDRAFT_46570 or PHATRDRAFT_49142 or PHATRDRAFT_54974 | -
Phospholipase A2 (14:0/22:6(4Z,7Z,10Z,13Z,16Z,19Z)) (phosphatidylcholine) | H2O + Phosphatidylcholine(14:0/22:6(4Z,7Z,10Z,13Z,16Z,19Z)) → 1-14:0-2-lysophosphatidylcholine + Cervonic acid, C22:6 n-3 + H+ | cytosol | - | PHATRDRAFT_45518 or PHATRDRAFT_46570 or PHATRDRAFT_49142 or PHATRDRAFT_54974 | -
Phospholipase A2 (16:0/14:0) (phosphatidylcholine) | H2O + Phosphatidylcholine(16:0/14:0) → 1-16:0-2-lysophosphatidylcholine + H+ + Tetradecanoate (n-C14:0) | cytosol | - | PHATRDRAFT_45518 or PHATRDRAFT_46570 or PHATRDRAFT_49142 or PHATRDRAFT_54974 | -
Phospholipase A2 (16:0/16:0) (phosphatidylcholine) | H2O + Phosphatidylcholine(16:0/16:0) → 1-16:0-2-lysophosphatidylcholine + H+ + Hexadecanoate (n-C16:0) | cytosol | - | PHATRDRAFT_45518 or PHATRDRAFT_46570 or PHATRDRAFT_49142 or PHATRDRAFT_54974 | -
Phospholipase A2 (18:0/22:6(4Z,7Z,10Z,13Z,16Z,19Z)) (phosphatidylcholine) | H2O + Phosphatidylcholine(18:0/22:6(4Z,7Z,10Z,13Z,16Z,19Z)) → 1-18:0-2-lysophosphatidylcholine + Cervonic acid, C22:6 n-3 + H+ | cytosol | - | PHATRDRAFT_45518 or PHATRDRAFT_46570 or PHATRDRAFT_49142 or PHATRDRAFT_54974 | -
Phospholipase A2 (18:1(9Z)/14:0) (phosphatidylcholine) | H2O + Phosphatidylcholine(18:1(9Z)/14:0) → 1-18:1(9Z)-2-lysophosphatidylcholine + H+ + Tetradecanoate (n-C14:0) | cytosol | - | PHATRDRAFT_45518 or PHATRDRAFT_46570 or PHATRDRAFT_49142 or PHATRDRAFT_54974 | -
Phospholipase A2 (18:1(9Z)/16:0) (phosphatidylcholine) | H2O + Phosphatidylcholine(18:1(9Z)/16:0) → 1-18:1(9Z)-2-lysophosphatidylcholine + H+ + Hexadecanoate (n-C16:0) | cytosol | - | PHATRDRAFT_45518 or PHATRDRAFT_46570 or PHATRDRAFT_49142 or PHATRDRAFT_54974 | -
Phospholipase A2 (18:1(9Z)/16:1(9Z)) (phosphatidylcholine) | H2O + Phosphatidylcholine(18:1(9Z)/16:1(9Z)) → 1-18:1(9Z)-2-lysophosphatidylcholine + H+ + Hexadecenoate (n-C16:1) | cytosol | - | PHATRDRAFT_45518 or PHATRDRAFT_46570 or PHATRDRAFT_49142 or PHATRDRAFT_54974 | -
Phospholipase A2 (18:1(9Z)/18:0) (phosphatidylcholine) | H2O + Phosphatidylcholine(18:1(9Z)/18:0) → 1-18:1(9Z)-2-lysophosphatidylcholine + H+ + Octadecanoate (n-C18:0) | cytosol | - | PHATRDRAFT_45518 or PHATRDRAFT_46570 or PHATRDRAFT_49142 or PHATRDRAFT_54974 | -
Phospholipase A2 (18:1(9Z)/18:1(9Z)) (phosphatidylcholine) | H2O + Phosphatidylcholine(18:1(9Z)/18:1(9Z)) → 1-18:1(9Z)-2-lysophosphatidylcholine + H+ + Octadecenoate (n-C18:1) | cytosol | - | PHATRDRAFT_45518 or PHATRDRAFT_46570 or PHATRDRAFT_49142 or PHATRDRAFT_54974 | -
Phospholipase A2 (18:1(9Z)/22:6(4Z,7Z,10Z,13Z,16Z,19Z)) (phosphatidylcholine) | H2O + Phosphatidylcholine(18:1(9Z)/22:6(4Z,7Z,10Z,13Z,16Z,19Z)) → 1-18:1(9Z)-2-lysophosphatidylcholine + Cervonic acid, C22:6 n-3 + H+ | cytosol | - | PHATRDRAFT_45518 or PHATRDRAFT_46570 or PHATRDRAFT_49142 or PHATRDRAFT_54974 | -
Phospholipase A2 (20:5(5Z,8Z,11Z,14Z,17Z)/14:0) (phosphatidylcholine) | H2O + Phosphatidylcholine(20:5(5Z,8Z,11Z,14Z,17Z)/14:0) → 1-20:5(5Z,8Z,11Z,14Z,17Z)-2-lysophosphatidylcholine + H+ + Tetradecanoate (n-C14:0) | cytosol | - | PHATRDRAFT_45518 or PHATRDRAFT_46570 or PHATRDRAFT_49142 or PHATRDRAFT_54974 | -
Phospholipase A2 (16:0/16:1(9Z)) (phosphatidylcholine) | H2O + Phosphatidylcholine(16:0/16:1(9Z)) → 1-16:0-2-lysophosphatidylcholine + H+ + Hexadecenoate (n-C16:1) | cytosol | - | PHATRDRAFT_45518 or PHATRDRAFT_46570 or PHATRDRAFT_49142 or PHATRDRAFT_54974 | -
Phospholipase A2 (16:0/18:0) (phosphatidylcholine) | H2O + Phosphatidylcholine(16:0/18:0) → 1-16:0-2-lysophosphatidylcholine + H+ + Octadecanoate (n-C18:0) | cytosol | - | PHATRDRAFT_45518 or PHATRDRAFT_46570 or PHATRDRAFT_49142 or PHATRDRAFT_54974 | -
Phospholipase A2 (16:0/18:1(9Z)) (phosphatidylcholine) | H2O + Phosphatidylcholine(16:0/18:1(9Z)) → 1-16:0-2-lysophosphatidylcholine + H+ + Octadecenoate (n-C18:1) | cytosol | - | PHATRDRAFT_45518 or PHATRDRAFT_46570 or PHATRDRAFT_49142 or PHATRDRAFT_54974 | -
Phospholipase A2 (16:0/22:6(4Z,7Z,10Z,13Z,16Z,19Z)) (phosphatidylcholine) | H2O + Phosphatidylcholine(16:0/22:6(4Z,7Z,10Z,13Z,16Z,19Z)) → 1-16:0-2-lysophosphatidylcholine + Cervonic acid, C22:6 n-3 + H+ | cytosol | - | PHATRDRAFT_45518 or PHATRDRAFT_46570 or PHATRDRAFT_49142 or PHATRDRAFT_54974 | -
Phospholipase A2 (16:1(9Z)/14:0) (phosphatidylcholine) | H2O + Phosphatidylcholine(16:1(9Z)/14:0) → 1-16:1(9Z)-2-lysophosphatidylcholine + H+ + Tetradecanoate (n-C14:0) | cytosol | - | PHATRDRAFT_45518 or PHATRDRAFT_46570 or PHATRDRAFT_49142 or PHATRDRAFT_54974 | -
Phospholipase A2 (16:1(9Z)/16:0) (phosphatidylcholine) | H2O + Phosphatidylcholine(16:1(9Z)/16:0) → 1-16:1(9Z)-2-lysophosphatidylcholine + H+ + Hexadecanoate (n-C16:0) | cytosol | - | PHATRDRAFT_45518 or PHATRDRAFT_46570 or PHATRDRAFT_49142 or PHATRDRAFT_54974 | -
Phospholipase A2 (16:1(9Z)/16:1(9Z)) (phosphatidylcholine) | H2O + Phosphatidylcholine(16:1(9Z)/16:1(9Z)) → 1-16:1(9Z)-2-lysophosphatidylcholine + H+ + Hexadecenoate (n-C16:1) | cytosol | - | PHATRDRAFT_45518 or PHATRDRAFT_46570 or PHATRDRAFT_49142 or PHATRDRAFT_54974 | -
Phospholipase A2 (16:1(9Z)/18:0) (phosphatidylcholine) | H2O + Phosphatidylcholine(16:1(9Z)/18:0) → 1-16:1(9Z)-2-lysophosphatidylcholine + H+ + Octadecanoate (n-C18:0) | cytosol | - | PHATRDRAFT_45518 or PHATRDRAFT_46570 or PHATRDRAFT_49142 or PHATRDRAFT_54974 | -
Phospholipase A2 (16:1(9Z)/18:1(9Z)) (phosphatidylcholine) | H2O + Phosphatidylcholine(16:1(9Z)/18:1(9Z)) → 1-16:1(9Z)-2-lysophosphatidylcholine + H+ + Octadecenoate (n-C18:1) | cytosol | - | PHATRDRAFT_45518 or PHATRDRAFT_46570 or PHATRDRAFT_49142 or PHATRDRAFT_54974 | -
Phospholipase A2 (16:1(9Z)/22:6(4Z,7Z,10Z,13Z,16Z,19Z)) (phosphatidylcholine) | H2O + Phosphatidylcholine(16:1(9Z)/22:6(4Z,7Z,10Z,13Z,16Z,19Z)) → 1-16:1(9Z)-2-lysophosphatidylcholine + Cervonic acid, C22:6 n-3 + H+ | cytosol | - | PHATRDRAFT_45518 or PHATRDRAFT_46570 or PHATRDRAFT_49142 or PHATRDRAFT_54974 | -
Phospholipase A2 (20:5(5Z,8Z,11Z,14Z,17Z)/16:0) (phosphatidylcholine) | H2O + Phosphatidylcholine(20:5(5Z,8Z,11Z,14Z,17Z)/16:0) → 1-20:5(5Z,8Z,11Z,14Z,17Z)-2-lysophosphatidylcholine + H+ + Hexadecanoate (n-C16:0) | cytosol | - | PHATRDRAFT_45518 or PHATRDRAFT_46570 or PHATRDRAFT_49142 or PHATRDRAFT_54974 | -
Phospholipase A2 (20:5(5Z,8Z,11Z,14Z,17Z)/16:1(9Z)) (phosphatidylcholine) | H2O + Phosphatidylcholine(20:5(5Z,8Z,11Z,14Z,17Z)/16:1(9Z)) → 1-20:5(5Z,8Z,11Z,14Z,17Z)-2-lysophosphatidylcholine + H+ + Hexadecenoate (n-C16:1) | cytosol | - | PHATRDRAFT_45518 or PHATRDRAFT_46570 or PHATRDRAFT_49142 or PHATRDRAFT_54974 | -
Phospholipase A2 (20:5(5Z,8Z,11Z,14Z,17Z)/18:0) (phosphatidylcholine) | H2O + Phosphatidylcholine(20:5(5Z,8Z,11Z,14Z,17Z)/18:0) → 1-20:5(5Z,8Z,11Z,14Z,17Z)-2-lysophosphatidylcholine + H+ + Octadecanoate (n-C18:0) | cytosol | - | PHATRDRAFT_45518 or PHATRDRAFT_46570 or PHATRDRAFT_49142 or PHATRDRAFT_54974 | -
Phospholipase A2 (20:5(5Z,8Z,11Z,14Z,17Z)/18:1(9Z)) (phosphatidylcholine) | H2O + Phosphatidylcholine(20:5(5Z,8Z,11Z,14Z,17Z)/18:1(9Z)) → 1-20:5(5Z,8Z,11Z,14Z,17Z)-2-lysophosphatidylcholine + H+ + Octadecenoate (n-C18:1) | cytosol | - | PHATRDRAFT_45518 or PHATRDRAFT_46570 or PHATRDRAFT_49142 or PHATRDRAFT_54974 | -
Phospholipase A2 (20:5(5Z,8Z,11Z,14Z,17Z)/22:6(4Z,7Z,10Z,13Z,16Z,19Z)) (phosphatidylcholine) | H2O + Phosphatidylcholine(20:5(5Z,8Z,11Z,14Z,17Z)/22:6(4Z,7Z,10Z,13Z,16Z,19Z)) → 1-20:5(5Z,8Z,11Z,14Z,17Z)-2-lysophosphatidylcholine + Cervonic acid, C22:6 n-3 + H+ | cytosol | - | PHATRDRAFT_45518 or PHATRDRAFT_46570 or PHATRDRAFT_49142 or PHATRDRAFT_54974 | -
Phospholipase A2 (22:6(4Z,7Z,10Z,13Z,16Z,19Z)/14:0) (phosphatidylcholine) | H2O + Phosphatidylcholine(22:6(4Z,7Z,10Z,13Z,16Z,19Z)/14:0) → 1-22:6(4Z,7Z,10Z,13Z,16Z,19Z)-2-lysophosphatidylcholine + H+ + Tetradecanoate (n-C14:0) | cytosol | - | PHATRDRAFT_45518 or PHATRDRAFT_46570 or PHATRDRAFT_49142 or PHATRDRAFT_54974 | -
Phospholipase A2 (22:6(4Z,7Z,10Z,13Z,16Z,19Z)/16:0) (phosphatidylcholine) | H2O + Phosphatidylcholine(22:6(4Z,7Z,10Z,13Z,16Z,19Z)/16:0) → 1-22:6(4Z,7Z,10Z,13Z,16Z,19Z)-2-lysophosphatidylcholine + H+ + Hexadecanoate (n-C16:0) | cytosol | - | PHATRDRAFT_45518 or PHATRDRAFT_46570 or PHATRDRAFT_49142 or PHATRDRAFT_54974 | -
Phospholipase A2 (22:6(4Z,7Z,10Z,13Z,16Z,19Z)/16:1(9Z)) (phosphatidylcholine) | H2O + Phosphatidylcholine(22:6(4Z,7Z,10Z,13Z,16Z,19Z)/16:1(9Z)) → 1-22:6(4Z,7Z,10Z,13Z,16Z,19Z)-2-lysophosphatidylcholine + H+ + Hexadecenoate (n-C16:1) | cytosol | - | PHATRDRAFT_45518 or PHATRDRAFT_46570 or PHATRDRAFT_49142 or PHATRDRAFT_54974 | -
Phospholipase A2 (18:0/14:0) (phosphatidylcholine) | H2O + Phosphatidylcholine(18:0/14:0) → 1-18:0-2-lysophosphatidylcholine + H+ + Tetradecanoate (n-C14:0) | cytosol | - | PHATRDRAFT_45518 or PHATRDRAFT_46570 or PHATRDRAFT_49142 or PHATRDRAFT_54974 | -
Phospholipase A2 (18:0/16:0) (phosphatidylcholine) | H2O + Phosphatidylcholine(18:0/16:0) → 1-18:0-2-lysophosphatidylcholine + H+ + Hexadecanoate (n-C16:0) | cytosol | - | PHATRDRAFT_45518 or PHATRDRAFT_46570 or PHATRDRAFT_49142 or PHATRDRAFT_54974 | -
Phospholipase A2 (18:0/16:1(9Z)) (phosphatidylcholine) | H2O + Phosphatidylcholine(18:0/16:1(9Z)) → 1-18:0-2-lysophosphatidylcholine + H+ + Hexadecenoate (n-C16:1) | cytosol | - | PHATRDRAFT_45518 or PHATRDRAFT_46570 or PHATRDRAFT_49142 or PHATRDRAFT_54974 | -
Phospholipase A2 (18:0/18:0) (phosphatidylcholine) | H2O + Phosphatidylcholine(18:0/18:0) → 1-18:0-2-lysophosphatidylcholine + H+ + Octadecanoate (n-C18:0) | cytosol | - | PHATRDRAFT_45518 or PHATRDRAFT_46570 or PHATRDRAFT_49142 or PHATRDRAFT_54974 | -
Phospholipase A2 (18:0/18:1(9Z)) (phosphatidylcholine) | H2O + Phosphatidylcholine(18:0/18:1(9Z)) → 1-18:0-2-lysophosphatidylcholine + H+ + Octadecenoate (n-C18:1) | cytosol | - | PHATRDRAFT_45518 or PHATRDRAFT_46570 or PHATRDRAFT_49142 or PHATRDRAFT_54974 | -
Phospholipase A2 (22:6(4Z,7Z,10Z,13Z,16Z,19Z)/18:0) (phosphatidylcholine) | H2O + Phosphatidylcholine(22:6(4Z,7Z,10Z,13Z,16Z,19Z)/18:0) → 1-22:6(4Z,7Z,10Z,13Z,16Z,19Z)-2-lysophosphatidylcholine + H+ + Octadecanoate (n-C18:0) | cytosol | - | PHATRDRAFT_45518 or PHATRDRAFT_46570 or PHATRDRAFT_49142 or PHATRDRAFT_54974 | -
Phospholipase A2 (22:6(4Z,7Z,10Z,13Z,16Z,19Z)/18:1(9Z)) (phosphatidylcholine) | H2O + Phosphatidylcholine(22:6(4Z,7Z,10Z,13Z,16Z,19Z)/18:1(9Z)) → 1-22:6(4Z,7Z,10Z,13Z,16Z,19Z)-2-lysophosphatidylcholine + H+ + Octadecenoate (n-C18:1) | cytosol | - | PHATRDRAFT_45518 or PHATRDRAFT_46570 or PHATRDRAFT_49142 or PHATRDRAFT_54974 | -
Phospholipase A2 (22:6(4Z,7Z,10Z,13Z,16Z,19Z)/22:6(4Z,7Z,10Z,13Z,16Z,19Z)) (phosphatidylcholine) | H2O + Phosphatidylcholine(22:6(4Z,7Z,10Z,13Z,16Z,19Z)/22:6(4Z,7Z,10Z,13Z,16Z,19Z)) → 1-22:6(4Z,7Z,10Z,13Z,16Z,19Z)-2-lysophosphatidylcholine + Cervonic acid, C22:6 n-3 + H+ | cytosol | - | PHATRDRAFT_45518 or PHATRDRAFT_46570 or PHATRDRAFT_49142 or PHATRDRAFT_54974 | -
Phospholipase A2 (14:0/18:2(9Z,12Z)) (phosphatidylcholine) | H2O + Phosphatidylcholine(14:0/18:2(9Z,12Z)) → 1-14:0-2-lysophosphatidylcholine + H+ + Linoleic acid (all cis C18:2) n-6 | cytosol | - | PHATRDRAFT_45518 or PHATRDRAFT_46570 or PHATRDRAFT_49142 or PHATRDRAFT_54974 | -
Phospholipase A2 (16:0/18:2(9Z,12Z)) (phosphatidylcholine) | H2O + Phosphatidylcholine(16:0/18:2(9Z,12Z)) → 1-16:0-2-lysophosphatidylcholine + H+ + Linoleic acid (all cis C18:2) n-6 | cytosol | - | PHATRDRAFT_45518 or PHATRDRAFT_46570 or PHATRDRAFT_49142 or PHATRDRAFT_54974 | -
Phospholipase A2 (16:1(9Z)/18:2(9Z,12Z)) (phosphatidylcholine) | H2O + Phosphatidylcholine(16:1(9Z)/18:2(9Z,12Z)) → 1-16:1(9Z)-2-lysophosphatidylcholine + H+ + Linoleic acid (all cis C18:2) n-6 | cytosol | - | PHATRDRAFT_45518 or PHATRDRAFT_46570 or PHATRDRAFT_49142 or PHATRDRAFT_54974 | -
Phospholipase A2 (22:6(4Z,7Z,10Z,13Z,16Z,19Z)/18:2(9Z,12Z)) (phosphatidylcholine) | H2O + Phosphatidylcholine(22:6(4Z,7Z,10Z,13Z,16Z,19Z)/18:2(9Z,12Z)) → 1-22:6(4Z,7Z,10Z,13Z,16Z,19Z)-2-lysophosphatidylcholine + H+ + Linoleic acid (all cis C18:2) n-6 | cytosol | - | PHATRDRAFT_45518 or PHATRDRAFT_46570 or PHATRDRAFT_49142 or PHATRDRAFT_54974 | -
Phospholipase A2 (14:0/18:3(9Z,12Z,15Z)) (phosphatidylcholine) | H2O + Phosphatidylcholine(14:0/18:3(9Z,12Z,15Z)) → 1-14:0-2-lysophosphatidylcholine + H+ + Alpha-Linolenic acid, C18:3, n-3 | cytosol | - | PHATRDRAFT_45518 or PHATRDRAFT_46570 or PHATRDRAFT_49142 or PHATRDRAFT_54974 | -
Phospholipase A2 (16:0/18:3(9Z,12Z,15Z)) (phosphatidylcholine) | H2O + Phosphatidylcholine(16:0/18:3(9Z,12Z,15Z)) → 1-16:0-2-lysophosphatidylcholine + H+ + Alpha-Linolenic acid, C18:3, n-3 | cytosol | - | PHATRDRAFT_45518 or PHATRDRAFT_46570 or PHATRDRAFT_49142 or PHATRDRAFT_54974 | -
Phospholipase A2 (16:1(9Z)/18:3(9Z,12Z,15Z)) (phosphatidylcholine) | H2O + Phosphatidylcholine(16:1(9Z)/18:3(9Z,12Z,15Z)) → 1-16:1(9Z)-2-lysophosphatidylcholine + H+ + Alpha-Linolenic acid, C18:3, n-3 | cytosol | - | PHATRDRAFT_45518 or PHATRDRAFT_46570 or PHATRDRAFT_49142 or PHATRDRAFT_54974 | -
Phospholipase A2 (18:0/18:2(9Z,12Z)) (phosphatidylcholine) | H2O + Phosphatidylcholine(18:0/18:2(9Z,12Z)) → 1-18:0-2-lysophosphatidylcholine + H+ + Linoleic acid (all cis C18:2) n-6 | cytosol | - | PHATRDRAFT_45518 or PHATRDRAFT_46570 or PHATRDRAFT_49142 or PHATRDRAFT_54974 | -
Phospholipase A2 (18:2(9Z,12Z)/14:0) (phosphatidylcholine) | H2O + Phosphatidylcholine(18:2(9Z,12Z)/14:0) → 1-18:2(9Z,12Z)-2-lysophosphatidylcholine + H+ + Tetradecanoate (n-C14:0) | cytosol | - | PHATRDRAFT_45518 or PHATRDRAFT_46570 or PHATRDRAFT_49142 or PHATRDRAFT_54974 | -
Phospholipase A2 (18:2(9Z,12Z)/16:0) (phosphatidylcholine) | H2O + Phosphatidylcholine(18:2(9Z,12Z)/16:0) → 1-18:2(9Z,12Z)-2-lysophosphatidylcholine + H+ + Hexadecanoate (n-C16:0) | cytosol | - | PHATRDRAFT_45518 or PHATRDRAFT_46570 or PHATRDRAFT_49142 or PHATRDRAFT_54974 | -
Phospholipase A2 (18:2(9Z,12Z)/16:1(9Z)) (phosphatidylcholine) | H2O + Phosphatidylcholine(18:2(9Z,12Z)/16:1(9Z)) → 1-18:2(9Z,12Z)-2-lysophosphatidylcholine + H+ + Hexadecenoate (n-C16:1) | cytosol | - | PHATRDRAFT_45518 or PHATRDRAFT_46570 or PHATRDRAFT_49142 or PHATRDRAFT_54974 | -
Phospholipase A2 (18:2(9Z,12Z)/18:0) (phosphatidylcholine) | H2O + Phosphatidylcholine(18:2(9Z,12Z)/18:0) → 1-18:2(9Z,12Z)-2-lysophosphatidylcholine + H+ + Octadecanoate (n-C18:0) | cytosol | - | PHATRDRAFT_45518 or PHATRDRAFT_46570 or PHATRDRAFT_49142 or PHATRDRAFT_54974 | -
Phospholipase A2 (18:2(9Z,12Z)/18:1(9Z)) (phosphatidylcholine) | H2O + Phosphatidylcholine(18:2(9Z,12Z)/18:1(9Z)) → 1-18:2(9Z,12Z)-2-lysophosphatidylcholine + H+ + Octadecenoate (n-C18:1) | cytosol | - | PHATRDRAFT_45518 or PHATRDRAFT_46570 or PHATRDRAFT_49142 or PHATRDRAFT_54974 | -
Phospholipase A2 (18:2(9Z,12Z)/18:2(9Z,12Z) (phosphatidylcholine) | H2O + Phosphatidylcholine(18:2(9Z,12Z)/18:2(9Z,12Z)) → 1-18:2(9Z,12Z)-2-lysophosphatidylcholine + H+ + Linoleic acid (all cis C18:2) n-6 | cytosol | - | PHATRDRAFT_45518 or PHATRDRAFT_46570 or PHATRDRAFT_49142 or PHATRDRAFT_54974 | -
Phospholipase A2 (18:0/18:3(9Z,12Z,15Z)) (phosphatidylcholine) | H2O + Phosphatidylcholine(18:0/18:3(9Z,12Z,15Z)) → 1-18:0-2-lysophosphatidylcholine + H+ + Alpha-Linolenic acid, C18:3, n-3 | cytosol | - | PHATRDRAFT_45518 or PHATRDRAFT_46570 or PHATRDRAFT_49142 or PHATRDRAFT_54974 | -
Phospholipase A2 (18:1(9Z)/18:2(9Z,12Z)) (phosphatidylcholine) | H2O + Phosphatidylcholine(18:1(9Z)/18:2(9Z,12Z)) → 1-18:1(9Z)-2-lysophosphatidylcholine + H+ + Linoleic acid (all cis C18:2) n-6 | cytosol | - | PHATRDRAFT_45518 or PHATRDRAFT_46570 or PHATRDRAFT_49142 or PHATRDRAFT_54974 | -
Phospholipase A2 (18:2(9Z,12Z)/22:6(4Z,7Z,10Z,13Z,16Z,19Z)) (phosphatidylcholine) | H2O + Phosphatidylcholine(18:2(9Z,12Z)/22:6(4Z,7Z,10Z,13Z,16Z,19Z)) → 1-18:2(9Z,12Z)-2-lysophosphatidylcholine + Cervonic acid, C22:6 n-3 + H+ | cytosol | - | PHATRDRAFT_45518 or PHATRDRAFT_46570 or PHATRDRAFT_49142 or PHATRDRAFT_54974 | -
Phospholipase A2 (20:5(5Z,8Z,11Z,14Z,17Z)/18:2(9Z,12Z)) (phosphatidylcholine) | H2O + Phosphatidylcholine(20:5(5Z,8Z,11Z,14Z,17Z)/18:2(9Z,12Z)) → 1-20:5(5Z,8Z,11Z,14Z,17Z)-2-lysophosphatidylcholine + H+ + Linoleic acid (all cis C18:2) n-6 | cytosol | - | PHATRDRAFT_45518 or PHATRDRAFT_46570 or PHATRDRAFT_49142 or PHATRDRAFT_54974 | -
Phospholipase A2 (18:2(9Z,12Z)/18:3(9Z,12Z,15Z)) (phosphatidylcholine) | H2O + Phosphatidylcholine(18:2(9Z,12Z)/18:3(9Z,12Z,15Z)) → 1-18:2(9Z,12Z)-2-lysophosphatidylcholine + H+ + Alpha-Linolenic acid, C18:3, n-3 | cytosol | - | PHATRDRAFT_45518 or PHATRDRAFT_46570 or PHATRDRAFT_49142 or PHATRDRAFT_54974 | -
Phospholipase A2 (18:1(9Z)/18:3(9Z,12Z,15Z)) (phosphatidylcholine) | H2O + Phosphatidylcholine(18:1(9Z)/18:3(9Z,12Z,15Z)) → 1-18:1(9Z)-2-lysophosphatidylcholine + H+ + Alpha-Linolenic acid, C18:3, n-3 | cytosol | - | PHATRDRAFT_45518 or PHATRDRAFT_46570 or PHATRDRAFT_49142 or PHATRDRAFT_54974 | -
Phospholipase A2 (20:5(5Z,8Z,11Z,14Z,17Z)/18:3(9Z,12Z,15Z)) (phosphatidylcholine) | H2O + Phosphatidylcholine(20:5(5Z,8Z,11Z,14Z,17Z)/18:3(9Z,12Z,15Z)) → 1-20:5(5Z,8Z,11Z,14Z,17Z)-2-lysophosphatidylcholine + H+ + Alpha-Linolenic acid, C18:3, n-3 | cytosol | - | PHATRDRAFT_45518 or PHATRDRAFT_46570 or PHATRDRAFT_49142 or PHATRDRAFT_54974 | -
Phospholipase A2 (22:6(4Z,7Z,10Z,13Z,16Z,19Z)/18:3(9Z,12Z,15Z)) (phosphatidylcholine) | H2O + Phosphatidylcholine(22:6(4Z,7Z,10Z,13Z,16Z,19Z)/18:3(9Z,12Z,15Z)) → 1-22:6(4Z,7Z,10Z,13Z,16Z,19Z)-2-lysophosphatidylcholine + H+ + Alpha-Linolenic acid, C18:3, n-3 | cytosol | - | PHATRDRAFT_45518 or PHATRDRAFT_46570 or PHATRDRAFT_49142 or PHATRDRAFT_54974 | -
Phospholipase A2 (14:0/20:4(5Z,8Z,11Z,14Z)) (phosphatidylcholine) | H2O + Phosphatidylcholine(14:0/20:4(5Z,8Z,11Z,14Z)) → 1-14:0-2-lysophosphatidylcholine + Arachidonic acid + H+ | cytosol | - | PHATRDRAFT_45518 or PHATRDRAFT_46570 or PHATRDRAFT_49142 or PHATRDRAFT_54974 | -
Phospholipase A2 (16:0/20:4(5Z,8Z,11Z,14Z)) (phosphatidylcholine) | H2O + Phosphatidylcholine(16:0/20:4(5Z,8Z,11Z,14Z)) → 1-16:0-2-lysophosphatidylcholine + Arachidonic acid + H+ | cytosol | - | PHATRDRAFT_45518 or PHATRDRAFT_46570 or PHATRDRAFT_49142 or PHATRDRAFT_54974 | -
Phospholipase A2 (16:1(9Z)/20:4(5Z,8Z,11Z,14Z)) (phosphatidylcholine) | H2O + Phosphatidylcholine(16:1(9Z)/20:4(5Z,8Z,11Z,14Z)) → 1-16:1(9Z)-2-lysophosphatidylcholine + Arachidonic acid + H+ | cytosol | - | PHATRDRAFT_45518 or PHATRDRAFT_46570 or PHATRDRAFT_49142 or PHATRDRAFT_54974 | -
Phospholipase A2 (18:0/20:4(5Z,8Z,11Z,14Z)) (phosphatidylcholine) | H2O + Phosphatidylcholine(18:0/20:4(5Z,8Z,11Z,14Z)) → 1-18:0-2-lysophosphatidylcholine + Arachidonic acid + H+ | cytosol | - | PHATRDRAFT_45518 or PHATRDRAFT_46570 or PHATRDRAFT_49142 or PHATRDRAFT_54974 | -
Phospholipase A2 (18:2(9Z,12Z)/20:4(5Z,8Z,11Z,14Z)) (phosphatidylcholine) | H2O + Phosphatidylcholine(18:2(9Z,12Z)/20:4(5Z,8Z,11Z,14Z)) → 1-18:2(9Z,12Z)-2-lysophosphatidylcholine + Arachidonic acid + H+ | cytosol | - | PHATRDRAFT_45518 or PHATRDRAFT_46570 or PHATRDRAFT_49142 or PHATRDRAFT_54974 | -
Phospholipase A2 (16:1(9Z)/16:0) (phosphatidylethanolamine) | H2O + Phosphatidylethanolamine(16:1(9Z)/16:0) → 1-Acyl-sn-glycero-3-phosphoethanolamine (n-C16:1) + H+ + Hexadecanoate (n-C16:0) | cytosol | - | PHATRDRAFT_45518 or PHATRDRAFT_46570 or PHATRDRAFT_49142 or PHATRDRAFT_54974 | -

Subsystem: Fatty acid biosynthesis